Reaction: N(6)-(D-fructosyl)-L-lysine = N(6)-(D-psicosyl)-L-lysine
Mass and charge balanced.
Compounds:
- N(6)-(D-fructosyl)-L-lysine (MNXM1742; chebi:61393), C12H25N2O7, charge 1, SMILES [NH3+][C@@H](CCCC[NH2+]CC(=O)[C@@H](O)[C@H](O)[C@H](O)CO)C(=O)[O-]
- N(6)-(D-psicosyl)-L-lysine (MNXM6409; chebi:61403), C12H25N2O7, charge 1, SMILES [NH3+][C@@H](CCCC[NH2+]CC(=O)[C@H](O)[C@H](O)[C@H](O)CO)C(=O)[O-]

The same reaction in each source database:
- BiGG: Fructoselysine = Psicoselysine
- KEGG: Fructoselysine <=> Psicoselysine
- MetaCyc: N6-(1-deoxy-D-fructos-1-yl)-L-lysine <=> N6-(D-psicosyl)-L-lysine
- Rhea: N(6)-(D-psicosyl)-L-lysine = N(6)-(D-fructosyl)-L-lysine
- ModelSEED: psicoselysine = fructoselysine

Names: Fructoselysine 3-epimerase; fructoselysine 3-epimerase; RXN0-4841.c
EC numbers: 5.1.3.41 (fructoselysine 3-epimerase)
Source identifiers: BiGG FRULYSE, KEGG R11720, MetaCyc RXN0-4841, Rhea 28390, ModelSEED rxn08531
MetaNetX MNXR99654
